D,L-malic semialdehyde (cpd24586) in ModelSEED biochemistry

formula C4H5O4, charge -1, mass 118.0; SMILES O=C([O-])CC(=O)CO; InChIKey JEZCMVCLPKSUOT-UHFFFAOYSA-M

Synonyms: 3-hydroxy-4-oxobutanoate

MetaCyc CPD-5682

Formed in:
- O2 + H+ + DL-CARNITINE + NADH-P-OR-NOP <=> H2O + (CH3)3N + D,L-malic semialdehyde + NAD-P-OR-NOP (rxn24122)
- NADPH + O2 + H+ + Carnitine => H2O + NADP + (CH3)3N + D,L-malic semialdehyde (rxn37257)
- NADH + O2 + H+ + Carnitine => H2O + NAD + (CH3)3N + D,L-malic semialdehyde (rxn37258)
- NADPH + O2 + H+ + D-Carnitine => H2O + NADP + (CH3)3N + D,L-malic semialdehyde (rxn37259)
- NADH + O2 + H+ + D-Carnitine => H2O + NAD + (CH3)3N + D,L-malic semialdehyde (rxn37260)
- NADPH + O2 + H+ + DL-CARNITINE => H2O + NADP + (CH3)3N + D,L-malic semialdehyde (rxn38848)
- NADH + O2 + H+ + DL-CARNITINE => H2O + NAD + (CH3)3N + D,L-malic semialdehyde (rxn38849)
Consumed in:
- H2O + D,L-malic semialdehyde + NAD-P-OR-NOP <=> 2 H+ + L-Malate + NADH-P-OR-NOP (rxn24126, EC 1.2.1.5)
- H2O + NADP + D,L-malic semialdehyde => NADPH + 2 H+ + L-Malate (rxn37261, EC 1.2.1.5)
- H2O + NAD + D,L-malic semialdehyde => NADH + 2 H+ + L-Malate (rxn37262, EC 1.2.1.5)